Pathway: L-leucine biosynthesis
Organism: Ruegeria pomeroyi (strain ATCC 700808 / DSM 15171 / DSS-3) (Silicibacter pomeroyi)

Class: Amino-acid biosynthesis

Sub-pathway: L-leucine from 3-methyl-2-oxobutanoate
Step 2 of 4: 3-isopropylmalate dehydratase large subunit, gene leuC (SPO0216), UniProt Q5LX06, EC 4.2.1.33
  (2R,3S)-3-isopropylmalate = (2S)-2-isopropylmalate [RHEA:32287]
  Cofactors: [4Fe-4S] cluster
  Evidence for the pathway: by sequence model
Step 2 of 4: 3-isopropylmalate dehydratase small subunit, gene leuD (SPO0215), UniProt Q5LX07, EC 4.2.1.33
  (2R,3S)-3-isopropylmalate = (2S)-2-isopropylmalate [RHEA:32287]
  Function: Catalyzes the isomerization between 2-isopropylmalate and 3-isopropylmalate, via the formation of 2-isopropylmaleate.
  Evidence for the pathway: by sequence model
Step 3 of 4: 3-isopropylmalate dehydrogenase, gene leuB (SPO0210), UniProt Q5LWZ5, EC 1.1.1.85
  (2R,3S)-3-isopropylmalate + NAD(+) = 4-methyl-2-oxopentanoate + CO2 + NADH [RHEA:32271]
  Cofactors: Mg(2+), Mn(2+)
  Location: Cytoplasm
  Function: Catalyzes the oxidation of 3-carboxy-2-hydroxy-4-methylpentanoate (3-isopropylmalate) to 3-carboxy-4-methyl-2-oxopentanoate. The product decarboxylates to 4-methyl-2 oxopentanoate.
  Evidence for the pathway: by sequence model
